4-(5-(4-chlorophenyl)-2-methyl-3-propionyl-1H-pyrrol-1-yl)benzenesulfonamide
Homo sapiens, Comparative Toxicogenomics Database, MeSH C542089

Effects on cell and tissue processes:
- [N-(1-azabicyclo(2.2.2)oct-3-yl)(5-(2-pyridyl)thiophene-2-carboxamide) co-treated with 4-(5-(4-chlorophenyl)-2-methyl-3-propionyl-1H-pyrrol-1-yl)benzenesulfonamide] results in increased positive regulation of cytosolic calcium ion concentration, in Induced Pluripotent Stem Cells, Neurons, Cells, Cultured (PMID 25906356)
